Protein: SPIC (Spi-C transcription factor)
Species: Homo sapiens
Database: PhosphoSitePlus regulatory sites
Protein type: DNA-binding
UniProt: Q8N5J4

Modified sites with a known effect (1):
- Y191 phosphorylation: KIRRKLTyQFSEAIL | domain Ets | function: intracellular localization | process: cell adhesion, induced; transcription, induced | PMID 35420633
